MNXR119594: reaction in the MetaNetX namespace

Reaction: 18-episcalar-17(25)-en-19-ol = (2Z,6E,10E,14E)-geranylfarnesol
Mass and charge balanced.
Compounds:
- 18-episcalar-17(25)-en-19-ol (MNXM148608; chebi:167125), C25H42O, charge 0, SMILES C=C1CC[C@@H]2[C@](C)(CCC3[C@@]4(C)CCCC(C)(C)C4CC[C@]32C)[C@@H]1CO
- (2Z,6E,10E,14E)-geranylfarnesol (MNXM148636; chebi:167139), C25H42O, charge 0, SMILES CC(C)=CCC/C(C)=C/CC/C(C)=C/CC/C(C)=C/CC/C(C)=C\CO
EC numbers: 5.4.99

The same reaction in each source database:
- MetaCyc RXN-15760: 2Z-geranylfarnesol => 18-episcalar-17(25)-en-19-ol
- Rhea 66472: (2Z,6E,10E,14E)-geranylfarnesol = 18-episcalar-17(25)-en-19-ol
- ModelSEED rxn43859: 2-cis-geranylfarnesol = 18-episcalar-17(25)-en-19-ol
